Reaction: alpha-D-galactose 1-phosphate + beta-L-rhamnose = beta-D-galactosyl-(1->4)-L-rhamnose + phosphate
Mass and charge balanced.
Compounds:
- alpha-D-galactose 1-phosphate (MNXM1364213; chebi:58336), C6H11O9P, charge -2, SMILES O=P([O-])([O-])O[C@H]1O[C@H](CO)[C@H](O)[C@H](O)[C@H]1O
- beta-L-rhamnose (MNXM5074; chebi:27586), C6H12O5, charge 0, SMILES C[C@@H]1O[C@H](O)[C@H](O)[C@H](O)[C@H]1O
- beta-D-galactosyl-(1->4)-L-rhamnose (MNXM5070; metacycM:CPD-11607), C12H22O10, charge 0, SMILES C[C@@H]1O[C@@H](O)[C@H](O)[C@H](O)[C@H]1O[C@@H]1O[C@H](CO)[C@H](O)[C@H](O)[C@H]1O
- phosphate (MNXM9; chebi:43474), HO4P, charge -2, SMILES [H]OP(=O)([O-])[O-]

The same reaction in each source database:
- ModelSEED: Phosphate + beta-D-Galactosyl-(1->4)-L-rhamnose = D-Galactose 1-phosphate + beta-L-Rhamnose

Names: beta-D-galactosyl-(1->4)-L-rhamnose:phosphate 1-alpha-D-galactosyltransferase; R09632; beta-D-galactosyl-(1->4)-L-rhamnose phosphorylase
EC numbers: 2.4.1.247 (beta-D-galactosyl-(1->4)-L-rhamnose phosphorylase)
Source identifiers: ModelSEED rxn16475
MetaNetX MNXR173778
